Reaction: 2 H(+) (MNXM1) + 9-ribosyl-cis-zeatin (MNXM735364) + phosphate (MNXM9) = cis-Zeatin riboside monophosphate (MNXM722804) + H2O (WATER)
Mass and charge balanced.
Compounds:
- H(+) (MNXM1; mnx:PROTON), H, charge 1, SMILES [H+]
- 9-ribosyl-cis-zeatin (MNXM735364; chebi:20833), C15H21N5O5, charge 0, SMILES C/C(=C/CNC1=NC=NC2=C1N=CN2[C@@H]1O[C@H](CO)[C@@H](O)[C@H]1O)CO
- phosphate (MNXM9; chebi:43474), HO4P, charge -2, SMILES [H]OP(=O)([O-])[O-]
- cis-Zeatin riboside monophosphate (MNXM722804; chebi:80493), C15H22N5O8P, charge 0, SMILES C/C(=C/CNC1=C2N=CN([C@@H]3O[C@H](COP(=O)(O)O)[C@@H](O)[C@H]3O)C2=NC=N1)CO
- H2O (WATER; mnx:WATER), H2O, charge 0, SMILES [H]O[H]

The same reaction in each source database:
- KEGG: cis-Zeatin riboside monophosphate + H2O <=> cis-Zeatin riboside + Orthophosphate
- MetaCyc: cis-zeatin riboside monophosphate + H2O => cis-zeatin riboside + phosphate
- ModelSEED: H2O + cis-Zeatin riboside monophosphate = Phosphate + cis-Zeatin riboside

Names: R08079; RXN-4542; reac_773

Source identifiers: KEGG R08079, MetaCyc RXN-4542, ModelSEED rxn07868, ModelSEED rxn30842
MetaNetX MNXR139590
